Curated chemical-gene interactions, Comparative Toxicogenomics Database
Organism: Rattus norvegicus

Interactions in context:
- [the compound co-treated with Pyrones] results in decreased susceptibility to TNF protein (PMID 21296074)

Compound: 6-methoxycomaparvin (MeSH C527616)
